Caption: Metabolic pathway networks of significant different metabolites in response to Asian ginseng (a) and American ginseng (b). The level of metabolites compared to that of control group is marked in red (up-regulated) and green (down-regulated), respectively. The black color represents the undetected metabolites. The words in blue besides the pane indicate the related pathways.
Paper: Distinct urine metabolome after Asian ginseng and American ginseng intervention based on GC-MS metabolomics approach. Liu Yang, et al. Sci Rep. 2016;6:39045. PMC5171912, F7
Pathway figure: Metabolic pathway networks of significant different metabolites in response to Asian ginseng (a) and American ginseng (b)
